metallo-dipeptidase aeruginosa, MdpA probable metallopeptidase (mdpA, PA4498)

Organism: Pseudomonas aeruginosa PAO1
Location: Cytoplasmic
General function: dipeptide transport
Specific function: hydrolase activity, dipeptidase activity